Chlorogenic Acid
Gallus gallus, Comparative Toxicogenomics Database, MeSH D002726

Interactions in context:
- Chlorogenic Acid inhibits the reaction [2,2'-azobis(2-amidinopropane) results in increased degradation of LYZ protein] (PMID 11322927)
